MNXR110614: R06886

Reaction: 4'-hydroxyacetophenone + 4-hydroxybenzaldehyde = O2 + 4,4'-Dihydroxy-alpha-methylstilbene
Mass and charge balanced.
Compounds:
- 4'-hydroxyacetophenone (MNXM2614; chebi:28032), C8H8O2, charge 0, SMILES CC(=O)C1=CC=C(O)C=C1
- 4-hydroxybenzaldehyde (MNXM577; chebi:17597), C7H6O2, charge 0, SMILES O=CC1=CC=C(O)C=C1
- O2 (MNXM735438; chebi:15379), O2, charge 0, SMILES O=O
- 4,4'-Dihydroxy-alpha-methylstilbene (MNXM739467; keggC:C13632), C15H14O2, charge 0, SMILES C/C(=C\C1=CC=C(O)C=C1)C1=CC=C(O)C=C1
EC numbers: 1.3.-.-

The same reaction in each source database:
- KEGG R06886: 4,4'-Dihydroxy-alpha-methylstilbene + Oxygen <=> 4-Hydroxybenzaldehyde + 4'-Hydroxyacetophenone
- ModelSEED rxn04695 (R06886): O2 + 4,4'-Dihydroxy-alpha-methylstilbene = p-Hydroxybenzaldehyde + 4'-Hydroxyacetophenone
